perfluorooctane sulfonic acid (part 33 of 39)
Mus musculus, Comparative Toxicogenomics Database, MeSH C076994

- [perfluorooctane sulfonic acid co-treated with Pectins] results in increased expression of SUSD1 mRNA (PMID 36331819)
- [perfluorooctane sulfonic acid co-treated with Inulin] results in decreased expression of SUSD2 mRNA (PMID 36331819)
- [perfluorooctane sulfonic acid co-treated with Cellulose] results in decreased expression of SUSD4 mRNA (PMID 36331819)
- [perfluorooctane sulfonic acid co-treated with Pectins] results in decreased expression of SUSD4 mRNA (PMID 36331819)
- [perfluorooctane sulfonic acid co-treated with Cellulose] results in increased expression of SWI5 mRNA (PMID 36331819)
- [perfluorooctane sulfonic acid co-treated with Pectins] results in increased expression of SWI5 mRNA (PMID 36331819)
- [perfluorooctane sulfonic acid co-treated with Cellulose] results in decreased expression of SWT1 mRNA (PMID 36331819)
- [perfluorooctane sulfonic acid co-treated with Cellulose] results in increased expression of SYAP1 mRNA (PMID 36331819)
- [perfluorooctane sulfonic acid co-treated with Inulin] results in increased expression of SYAP1 mRNA (PMID 36331819)
- [perfluorooctane sulfonic acid co-treated with Pectins] results in increased expression of SYAP1 mRNA (PMID 36331819)
- [perfluorooctane sulfonic acid co-treated with Pectins] results in increased expression of SYCE3 mRNA (PMID 36331819)
- [perfluorooctane sulfonic acid co-treated with Inulin] results in decreased expression of SYNCRIP mRNA (PMID 36331819)
- [perfluorooctane sulfonic acid co-treated with Cellulose] results in decreased expression of SYNE4 mRNA (PMID 36331819)
- [perfluorooctane sulfonic acid co-treated with Cellulose] results in increased expression of SYNGR2 mRNA (PMID 36331819)
- [perfluorooctane sulfonic acid co-treated with Pectins] results in increased expression of SYNGR2 mRNA (PMID 36331819)
- [perfluorooctane sulfonic acid co-treated with Cellulose] results in decreased expression of SYNJ1 mRNA (PMID 36331819)
- [perfluorooctane sulfonic acid co-treated with Inulin] results in decreased expression of SYNJ1 mRNA (PMID 36331819)
- [perfluorooctane sulfonic acid co-treated with Cellulose] results in increased expression of SYNJ2 mRNA (PMID 36331819)
- [perfluorooctane sulfonic acid co-treated with Inulin] results in decreased expression of SYNM mRNA (PMID 36331819)
- [perfluorooctane sulfonic acid co-treated with Pectins] results in decreased expression of SYNM mRNA (PMID 36331819)
- [perfluorooctane sulfonic acid co-treated with Cellulose] results in increased expression of SYS1 mRNA (PMID 36331819)
- [perfluorooctane sulfonic acid co-treated with Pectins] results in increased expression of SYS1 mRNA (PMID 36331819)
- [perfluorooctane sulfonic acid co-treated with Inulin] results in increased expression of SYT1 mRNA (PMID 36331819)
- [perfluorooctane sulfonic acid co-treated with Cellulose] results in increased expression of SYT14 mRNA (PMID 36331819)
- [perfluorooctane sulfonic acid co-treated with Cellulose] results in decreased expression of SYT3 mRNA (PMID 36331819)
- [perfluorooctane sulfonic acid co-treated with Pectins] results in decreased expression of SYT3 mRNA (PMID 36331819)
- [perfluorooctane sulfonic acid co-treated with Inulin] results in decreased expression of SYT7 mRNA (PMID 36331819)
- [perfluorooctane sulfonic acid co-treated with Pectins] results in increased expression of SYTL2 mRNA (PMID 36331819)
- [perfluorooctane sulfonic acid co-treated with Cellulose] results in decreased expression of SZRD1 mRNA (PMID 36331819)
- [perfluorooctane sulfonic acid co-treated with Cellulose] results in decreased expression of SZT2 mRNA (PMID 36331819)
- [perfluorooctane sulfonic acid co-treated with Pectins] results in decreased expression of SZT2 mRNA (PMID 36331819)
- [perfluorooctane sulfonic acid co-treated with Cellulose] results in decreased expression of TAB2 mRNA (PMID 36331819)
- [perfluorooctane sulfonic acid co-treated with Pectins] results in increased expression of TACC3 mRNA (PMID 36331819)
- [perfluorooctane sulfonic acid co-treated with Pectins] results in decreased expression of TADA2B mRNA (PMID 36331819)
- [perfluorooctane sulfonic acid co-treated with Cellulose] results in decreased expression of TAF1 mRNA (PMID 36331819)
- [perfluorooctane sulfonic acid co-treated with Pectins] results in decreased expression of TAF15 mRNA (PMID 36331819)
- [perfluorooctane sulfonic acid co-treated with Cellulose] results in increased expression of TAF1D mRNA (PMID 36331819)
- [perfluorooctane sulfonic acid co-treated with Inulin] results in increased expression of TAF1D mRNA (PMID 36331819)
- [perfluorooctane sulfonic acid co-treated with Pectins] results in decreased expression of TAF2 mRNA (PMID 36331819)
- [perfluorooctane sulfonic acid co-treated with Pectins] results in decreased expression of TAF5 mRNA (PMID 36331819)
- [perfluorooctane sulfonic acid co-treated with Cellulose] results in increased expression of TAFA2 mRNA (PMID 36331819)
- [perfluorooctane sulfonic acid co-treated with Inulin] results in increased expression of TAFA2 mRNA (PMID 36331819)
- [perfluorooctane sulfonic acid co-treated with Pectins] results in increased expression of TAFA2 mRNA (PMID 36331819)
- [perfluorooctane sulfonic acid co-treated with Cellulose] results in increased expression of TAFA5 mRNA (PMID 36331819)
- [perfluorooctane sulfonic acid co-treated with Cellulose] results in increased expression of TAGLN2 mRNA (PMID 36331819)
- [perfluorooctane sulfonic acid co-treated with Cellulose] results in increased expression of TALDO1 mRNA (PMID 36331819)
- [perfluorooctane sulfonic acid co-treated with Inulin] results in increased expression of TALDO1 mRNA (PMID 36331819)
- [perfluorooctane sulfonic acid co-treated with Pectins] results in increased expression of TALDO1 mRNA (PMID 36331819)
- [perfluorooctane sulfonic acid co-treated with Inulin] results in decreased expression of TAOK2 mRNA (PMID 36331819)
- [perfluorooctane sulfonic acid co-treated with Pectins] results in decreased expression of TAOK2 mRNA (PMID 36331819)
- [perfluorooctane sulfonic acid co-treated with Cellulose] results in decreased expression of TAOK3 mRNA (PMID 36331819)
- [perfluorooctane sulfonic acid co-treated with Inulin] results in decreased expression of TAOK3 mRNA (PMID 36331819)
- [perfluorooctane sulfonic acid co-treated with Pectins] results in decreased expression of TAOK3 mRNA (PMID 36331819)
- [perfluorooctane sulfonic acid co-treated with Pectins] results in decreased expression of TAP1 mRNA (PMID 36331819)
- [perfluorooctane sulfonic acid co-treated with Cellulose] results in increased expression of TAPBP mRNA (PMID 36331819)
- [perfluorooctane sulfonic acid co-treated with Pectins] results in decreased expression of TAPBPL mRNA (PMID 36331819)
- [perfluorooctane sulfonic acid co-treated with Cellulose] results in decreased expression of TAPT1 mRNA (PMID 36331819)
- [perfluorooctane sulfonic acid co-treated with Pectins] results in decreased expression of TAPT1 mRNA (PMID 36331819)
- [perfluorooctane sulfonic acid co-treated with Cellulose] results in decreased expression of TARS1 mRNA (PMID 36331819)
- [perfluorooctane sulfonic acid co-treated with Inulin] results in decreased expression of TARS1 mRNA (PMID 36331819)
- [perfluorooctane sulfonic acid co-treated with Pectins] results in decreased expression of TARS1 mRNA (PMID 36331819)
- [perfluorooctane sulfonic acid co-treated with Cellulose] results in increased expression of TARS2 mRNA (PMID 36331819)
- [perfluorooctane sulfonic acid co-treated with Cellulose] results in decreased expression of TAT mRNA (PMID 36331819)
- [perfluorooctane sulfonic acid co-treated with Inulin] results in decreased expression of TAT mRNA (PMID 36331819)
- [perfluorooctane sulfonic acid co-treated with Pectins] results in decreased expression of TAT mRNA (PMID 36331819)
- [perfluorooctane sulfonic acid co-treated with Cellulose] results in decreased expression of TATDN2 mRNA (PMID 36331819)
- [perfluorooctane sulfonic acid co-treated with Cellulose] results in increased expression of TBC1D1 mRNA (PMID 36331819)
- [perfluorooctane sulfonic acid co-treated with Pectins] results in decreased expression of TBC1D10B mRNA (PMID 36331819)
- [perfluorooctane sulfonic acid co-treated with Inulin] results in increased expression of TBC1D13 mRNA (PMID 36331819)
- [perfluorooctane sulfonic acid co-treated with Cellulose] results in decreased expression of TBC1D16 mRNA (PMID 36331819)
- [perfluorooctane sulfonic acid co-treated with Inulin] results in decreased expression of TBC1D16 mRNA (PMID 36331819)
- [perfluorooctane sulfonic acid co-treated with Inulin] results in increased expression of TBC1D20 mRNA (PMID 36331819)
- [perfluorooctane sulfonic acid co-treated with Pectins] results in increased expression of TBC1D20 mRNA (PMID 36331819)
- [perfluorooctane sulfonic acid co-treated with Inulin] results in decreased expression of TBC1D2B mRNA (PMID 36331819)
- [perfluorooctane sulfonic acid co-treated with Cellulose] results in decreased expression of TBC1D30 mRNA (PMID 36331819)
- [perfluorooctane sulfonic acid co-treated with Inulin] results in decreased expression of TBC1D30 mRNA (PMID 36331819)
- [perfluorooctane sulfonic acid co-treated with Pectins] results in decreased expression of TBC1D30 mRNA (PMID 36331819)
- [perfluorooctane sulfonic acid co-treated with Inulin] results in increased expression of TBC1D32 mRNA (PMID 36331819)
- [perfluorooctane sulfonic acid co-treated with Cellulose] results in increased expression of TBC1D7 mRNA (PMID 36331819)
- [perfluorooctane sulfonic acid co-treated with Cellulose] results in decreased expression of TBC1D8 mRNA (PMID 36331819)
- [perfluorooctane sulfonic acid co-treated with Inulin] results in decreased expression of TBC1D8 mRNA (PMID 36331819)
- [perfluorooctane sulfonic acid co-treated with Pectins] results in decreased expression of TBC1D8 mRNA (PMID 36331819)
- [perfluorooctane sulfonic acid co-treated with Cellulose] results in decreased expression of TBC1D8B mRNA (PMID 36331819)
- [perfluorooctane sulfonic acid co-treated with Cellulose] results in increased expression of TBC1D9B mRNA (PMID 36331819)
- [perfluorooctane sulfonic acid co-treated with Inulin] results in increased expression of TBC1D9B mRNA (PMID 36331819)
- [perfluorooctane sulfonic acid co-treated with Cellulose] results in increased expression of TBCB mRNA (PMID 36331819)
- [perfluorooctane sulfonic acid co-treated with Cellulose] results in increased expression of TBCEL mRNA (PMID 36331819)
- [perfluorooctane sulfonic acid co-treated with Inulin] results in increased expression of TBCEL mRNA (PMID 36331819)
- [perfluorooctane sulfonic acid co-treated with Pectins] results in increased expression of TBCEL mRNA (PMID 36331819)
- [perfluorooctane sulfonic acid co-treated with Cellulose] results in increased expression of TBL1XR1 mRNA (PMID 36331819)
- [perfluorooctane sulfonic acid co-treated with Inulin] results in decreased expression of TBX20 mRNA (PMID 36331819)
- [perfluorooctane sulfonic acid co-treated with Cellulose] results in decreased expression of TBX3 mRNA (PMID 36331819)
- [perfluorooctane sulfonic acid co-treated with Cellulose] results in decreased expression of TBX3OS1 mRNA (PMID 36331819)
- [perfluorooctane sulfonic acid co-treated with Cellulose] results in increased expression of TC2N mRNA (PMID 36331819)
- [perfluorooctane sulfonic acid co-treated with Pectins] results in increased expression of TC2N mRNA (PMID 36331819)
- [perfluorooctane sulfonic acid co-treated with Pectins] results in decreased expression of TCEA2 mRNA (PMID 36331819)
- [perfluorooctane sulfonic acid co-treated with Inulin] results in increased expression of TCEA3 mRNA (PMID 36331819)
- [perfluorooctane sulfonic acid co-treated with Cellulose] results in increased expression of TCEAL8 mRNA (PMID 36331819)
- [perfluorooctane sulfonic acid co-treated with Inulin] results in increased expression of TCEAL8 mRNA (PMID 36331819)
- [perfluorooctane sulfonic acid co-treated with Pectins] results in increased expression of TCEAL8 mRNA (PMID 36331819)
- [perfluorooctane sulfonic acid co-treated with Cellulose] results in decreased expression of TCEAL9 mRNA (PMID 36331819)
- [perfluorooctane sulfonic acid co-treated with Inulin] results in decreased expression of TCEAL9 mRNA (PMID 36331819)
- [perfluorooctane sulfonic acid co-treated with Cellulose] results in decreased expression of TCF12 mRNA (PMID 36331819)
- [perfluorooctane sulfonic acid co-treated with Cellulose] results in decreased expression of TCF20 mRNA (PMID 36331819)
- [perfluorooctane sulfonic acid co-treated with Cellulose] results in increased expression of TCF21 mRNA (PMID 36331819)
- [perfluorooctane sulfonic acid co-treated with Cellulose] results in increased expression of TCF24 mRNA (PMID 36331819)
- [perfluorooctane sulfonic acid co-treated with Inulin] results in decreased expression of TCF24 mRNA (PMID 36331819)
- [perfluorooctane sulfonic acid co-treated with Cellulose] results in decreased expression of TCF7 mRNA (PMID 36331819)
- [perfluorooctane sulfonic acid co-treated with Inulin] results in decreased expression of TCF7 mRNA (PMID 36331819)
- [perfluorooctane sulfonic acid co-treated with Cellulose] results in decreased expression of TCF7L2 mRNA (PMID 36331819)
- [perfluorooctane sulfonic acid co-treated with Cellulose] results in decreased expression of TCIM mRNA (PMID 36331819)
- [perfluorooctane sulfonic acid co-treated with Cellulose] results in increased expression of TCN2 mRNA (PMID 36331819)
- [perfluorooctane sulfonic acid co-treated with Inulin] results in increased expression of TCN2 mRNA (PMID 36331819)
- [Dietary Fats co-treated with perfluorooctane sulfonic acid] results in decreased expression of TCP1 mRNA (PMID 33483757)
- [perfluorooctane sulfonic acid co-treated with Cellulose] results in increased expression of TCP11L1 mRNA (PMID 36331819)
- [perfluorooctane sulfonic acid co-treated with Inulin] results in increased expression of TCTA mRNA (PMID 36331819)
- [perfluorooctane sulfonic acid co-treated with Pectins] results in increased expression of TCTA mRNA (PMID 36331819)
- [perfluorooctane sulfonic acid co-treated with Inulin] results in decreased expression of TCTN2 mRNA (PMID 36331819)
- [perfluorooctane sulfonic acid co-treated with Pectins] results in decreased expression of TDG mRNA (PMID 36331819)
- [perfluorooctane sulfonic acid co-treated with Pectins] results in decreased expression of TDRD7 mRNA (PMID 36331819)
- [perfluorooctane sulfonic acid co-treated with Inulin] results in increased expression of TDRKH mRNA (PMID 36331819)
- [perfluorooctane sulfonic acid co-treated with Pectins] results in increased expression of TDRP mRNA (PMID 36331819)
- [perfluorooctane sulfonic acid co-treated with Inulin] results in decreased expression of TEAD1 mRNA (PMID 36331819)
- [perfluorooctane sulfonic acid co-treated with Cellulose] results in decreased expression of TEC mRNA (PMID 36331819)
- [perfluorooctane sulfonic acid co-treated with Pectins] results in decreased expression of TEC mRNA (PMID 36331819)
- [perfluorooctane sulfonic acid co-treated with Cellulose] results in increased expression of TEDC1 mRNA (PMID 36331819)
- [perfluorooctane sulfonic acid co-treated with Cellulose] results in decreased expression of TEDC2 mRNA (PMID 36331819)
- [perfluorooctane sulfonic acid co-treated with Inulin] results in decreased expression of TEDC2 mRNA (PMID 36331819)
- [perfluorooctane sulfonic acid co-treated with Pectins] results in decreased expression of TEDC2 mRNA (PMID 36331819)
- [perfluorooctane sulfonic acid co-treated with Cellulose] results in increased expression of TEFM mRNA (PMID 36331819)
- [perfluorooctane sulfonic acid co-treated with Cellulose] results in increased expression of TELO2 mRNA (PMID 36331819)
- [perfluorooctane sulfonic acid co-treated with Pectins] results in increased expression of TEN1 mRNA (PMID 36331819)
- [perfluorooctane sulfonic acid co-treated with Cellulose] results in decreased expression of TENT4A mRNA (PMID 36331819)
- [perfluorooctane sulfonic acid co-treated with Pectins] results in decreased expression of TENT4A mRNA (PMID 36331819)
- [perfluorooctane sulfonic acid co-treated with Cellulose] results in decreased expression of TENT5A mRNA (PMID 36331819)
- [perfluorooctane sulfonic acid co-treated with Inulin] results in decreased expression of TENT5A mRNA (PMID 36331819)
- [perfluorooctane sulfonic acid co-treated with Pectins] results in decreased expression of TENT5A mRNA (PMID 36331819)
- [perfluorooctane sulfonic acid co-treated with Inulin] results in decreased expression of TENT5B mRNA (PMID 36331819)
- [perfluorooctane sulfonic acid co-treated with Inulin] results in decreased expression of TENT5C mRNA (PMID 36331819)
- [perfluorooctane sulfonic acid co-treated with Pectins] results in decreased expression of TENT5C mRNA (PMID 36331819)
- [perfluorooctane sulfonic acid co-treated with Cellulose] results in increased expression of TES mRNA (PMID 36331819)
- [perfluorooctane sulfonic acid co-treated with Inulin] results in decreased expression of TESC mRNA (PMID 36331819)
- [perfluorooctane sulfonic acid co-treated with Cellulose] results in decreased expression of TESK2 mRNA (PMID 36331819)
- [perfluorooctane sulfonic acid co-treated with Cellulose] results in decreased expression of TET3 mRNA (PMID 36331819)
- [perfluorooctane sulfonic acid co-treated with Inulin] results in decreased expression of TET3 mRNA (PMID 36331819)
- [perfluorooctane sulfonic acid co-treated with Pectins] results in decreased expression of TEX10 mRNA (PMID 36331819)
- [perfluorooctane sulfonic acid co-treated with Inulin] results in increased expression of TEX261 mRNA (PMID 36331819)
- [perfluorooctane sulfonic acid co-treated with Cellulose] results in increased expression of TEX264 mRNA (PMID 36331819)
- [perfluorooctane sulfonic acid co-treated with Inulin] results in increased expression of TEX264 mRNA (PMID 36331819)
- [perfluorooctane sulfonic acid co-treated with Pectins] results in increased expression of TEX264 mRNA (PMID 36331819)
- [perfluorooctane sulfonic acid co-treated with Cellulose] results in increased expression of TFCP2L1 mRNA (PMID 36331819)
- [perfluorooctane sulfonic acid co-treated with Cellulose] results in increased expression of TFDP1 mRNA (PMID 36331819)
- [perfluorooctane sulfonic acid co-treated with Inulin] results in increased expression of TFDP1 mRNA (PMID 36331819)
- [perfluorooctane sulfonic acid co-treated with Cellulose] results in decreased expression of TFDP2 mRNA (PMID 36331819)
- [perfluorooctane sulfonic acid co-treated with Cellulose] results in increased expression of TFEC mRNA (PMID 36331819)
- [perfluorooctane sulfonic acid co-treated with Cellulose] results in decreased expression of TFF3 mRNA (PMID 36331819)
- [perfluorooctane sulfonic acid co-treated with Inulin] results in decreased expression of TFF3 mRNA (PMID 36331819)
- [perfluorooctane sulfonic acid co-treated with Pectins] results in decreased expression of TFF3 mRNA (PMID 36331819)
- [perfluorooctane sulfonic acid co-treated with Cellulose] results in decreased expression of TFIP11 mRNA (PMID 36331819)
- [perfluorooctane sulfonic acid co-treated with Pectins] results in increased expression of TFPI2 mRNA (PMID 36331819)
- [perfluorooctane sulfonic acid co-treated with Cellulose] results in decreased expression of TFR2 mRNA (PMID 36331819)
- [perfluorooctane sulfonic acid co-treated with Pectins] results in decreased expression of TFR2 mRNA (PMID 36331819)
- [perfluorooctane sulfonic acid co-treated with Cellulose] results in increased expression of TFRC mRNA (PMID 36331819)
- [perfluorooctane sulfonic acid co-treated with Inulin] results in increased expression of TFRC mRNA (PMID 36331819)
- [perfluorooctane sulfonic acid co-treated with Pectins] results in increased expression of TFRC mRNA (PMID 36331819)
- [perfluorooctane sulfonic acid co-treated with Cellulose] results in decreased expression of TG mRNA (PMID 36331819)
- [perfluorooctane sulfonic acid co-treated with Inulin] results in increased expression of TGDS mRNA (PMID 36331819)
- [perfluorooctane sulfonic acid co-treated with Cellulose] results in increased expression of TGFB1 mRNA (PMID 36331819)
- [perfluorooctane sulfonic acid co-treated with Cellulose] results in increased expression of TGFB1I1 mRNA (PMID 36331819)
- [perfluorooctane sulfonic acid co-treated with Inulin] results in decreased expression of TGFB1I1 mRNA (PMID 36331819)
- [perfluorooctane sulfonic acid co-treated with Cellulose] results in increased expression of TGFB2 mRNA (PMID 36331819)
- [perfluorooctane sulfonic acid co-treated with Inulin] results in decreased expression of TGFBI mRNA (PMID 36331819)
- [perfluorooctane sulfonic acid co-treated with Inulin] results in decreased expression of TGFBR1 mRNA (PMID 36331819)
- [perfluorooctane sulfonic acid co-treated with Cellulose] results in increased expression of TGFBR2 mRNA (PMID 36331819)
- [perfluorooctane sulfonic acid co-treated with Inulin] results in increased expression of TGFBR2 mRNA (PMID 36331819)
- [perfluorooctane sulfonic acid co-treated with Pectins] results in increased expression of TGFBR2 mRNA (PMID 36331819)
- [perfluorooctane sulfonic acid co-treated with Inulin] results in increased expression of TGFBRAP1 mRNA (PMID 36331819)
- [perfluorooctane sulfonic acid co-treated with Pectins] results in decreased expression of TGIF1 mRNA (PMID 36331819)
- [perfluorooctane sulfonic acid co-treated with Pectins] results in decreased expression of TGM1 mRNA (PMID 36331819)
- [perfluorooctane sulfonic acid co-treated with Cellulose] results in increased expression of TGM2 mRNA (PMID 36331819)
- [perfluorooctane sulfonic acid co-treated with Cellulose] results in increased expression of TGM3 mRNA (PMID 36331819)
- [perfluorooctane sulfonic acid co-treated with Pectins] results in decreased expression of TGTP2 mRNA (PMID 36331819)
- [perfluoro-n-nonanoic acid co-treated with perfluorodecanoic acid co-treated with perfluoroundecanoic acid co-treated with perfluorododecanoic acid co-treated with perfluorooctanoic acid co-treated with perfluorooctane sulfonic acid] results in decreased expression of TH mRNA (PMID 34371090)
- [perfluorooctane sulfonic acid co-treated with Cellulose] results in decreased expression of THAP1 mRNA (PMID 36331819)
- [perfluorooctane sulfonic acid co-treated with Cellulose] results in increased expression of THAP4 mRNA (PMID 36331819)
- [perfluorooctane sulfonic acid co-treated with Pectins] results in decreased expression of THBD mRNA (PMID 36331819)
- [perfluorooctane sulfonic acid co-treated with Cellulose] results in decreased expression of THEM4 mRNA (PMID 36331819)
- [perfluorooctane sulfonic acid co-treated with Inulin] results in decreased expression of THEM4 mRNA (PMID 36331819)
- [perfluorooctane sulfonic acid co-treated with Cellulose] results in decreased expression of THEM5 mRNA (PMID 36331819)
- [perfluorooctane sulfonic acid co-treated with Cellulose] results in increased expression of THEM6 mRNA (PMID 36331819)
- [perfluorooctane sulfonic acid co-treated with Pectins] results in increased expression of THEM6 mRNA (PMID 36331819)
- [perfluorooctane sulfonic acid co-treated with Cellulose] results in increased expression of THEM7 mRNA (PMID 36331819)
- [perfluorooctane sulfonic acid co-treated with Inulin] results in increased expression of THEM7 mRNA (PMID 36331819)
- [perfluorooctane sulfonic acid co-treated with Pectins] results in increased expression of THEM7 mRNA (PMID 36331819)
- [perfluorooctane sulfonic acid co-treated with Cellulose] results in increased expression of THEMIS mRNA (PMID 36331819)
- [perfluorooctane sulfonic acid co-treated with Inulin] results in increased expression of THEMIS mRNA (PMID 36331819)
- [perfluorooctane sulfonic acid co-treated with Pectins] results in increased expression of THEMIS mRNA (PMID 36331819)
- [perfluorooctane sulfonic acid co-treated with Cellulose] results in increased expression of THNSL1 mRNA (PMID 36331819)
- [perfluorooctane sulfonic acid co-treated with Cellulose] results in increased expression of THNSL2 mRNA (PMID 36331819)
- [perfluorooctane sulfonic acid co-treated with Inulin] results in increased expression of THNSL2 mRNA (PMID 36331819)
- [perfluorooctane sulfonic acid co-treated with Pectins] results in increased expression of THNSL2 mRNA (PMID 36331819)
- [perfluorooctane sulfonic acid co-treated with Cellulose] results in increased expression of THOC1 mRNA (PMID 36331819)
- [perfluorooctane sulfonic acid co-treated with Cellulose] results in increased expression of THOP1 mRNA (PMID 36331819)
- [perfluorooctane sulfonic acid co-treated with Cellulose] results in decreased expression of THRA mRNA (PMID 36331819)
- [Dietary Fats co-treated with perfluorooctane sulfonic acid] results in increased expression of THRSP mRNA (PMID 33483757)
- [perfluorooctane sulfonic acid co-treated with Inulin] results in increased expression of THRSP mRNA (PMID 36331819)
- [perfluorooctane sulfonic acid co-treated with Pectins] results in increased expression of THRSP mRNA (PMID 36331819)
- [perfluorooctane sulfonic acid co-treated with Inulin] results in decreased expression of THSD7A mRNA (PMID 36331819)
- [perfluorooctane sulfonic acid co-treated with Cellulose] results in decreased expression of THTPA mRNA (PMID 36331819)
- [perfluorooctane sulfonic acid co-treated with Cellulose] results in increased expression of THUMPD3 mRNA (PMID 36331819)
- [perfluorooctane sulfonic acid co-treated with Cellulose] results in increased expression of THYN1 mRNA (PMID 36331819)
- [perfluorooctane sulfonic acid co-treated with Cellulose] results in increased expression of TIAM2 mRNA (PMID 36331819)
- [perfluorooctane sulfonic acid co-treated with Inulin] results in increased expression of TIAM2 mRNA (PMID 36331819)
- [perfluorooctane sulfonic acid co-treated with Cellulose] results in decreased expression of TIE1 mRNA (PMID 36331819)
- [perfluorooctane sulfonic acid co-treated with Cellulose] results in increased expression of TIFA mRNA (PMID 36331819)
- [perfluorooctane sulfonic acid co-treated with Pectins] results in decreased expression of TIMD2 mRNA (PMID 36331819)
- [perfluorooctane sulfonic acid co-treated with Inulin] results in increased expression of TIMD4 mRNA (PMID 36331819)
- [perfluorooctane sulfonic acid co-treated with Cellulose] results in decreased expression of TIMELESS mRNA (PMID 36331819)
- [perfluorooctane sulfonic acid co-treated with Pectins] results in decreased expression of TIMELESS mRNA (PMID 36331819)
- [perfluorooctane sulfonic acid co-treated with Cellulose] results in increased expression of TIMM10 mRNA (PMID 36331819)
- [perfluorooctane sulfonic acid co-treated with Cellulose] results in increased expression of TIMM13 mRNA (PMID 36331819)
- [perfluorooctane sulfonic acid co-treated with Pectins] results in increased expression of TIMM13 mRNA (PMID 36331819)
- [perfluorooctane sulfonic acid co-treated with Pectins] results in increased expression of TIMM21 mRNA (PMID 36331819)
- [perfluorooctane sulfonic acid co-treated with Cellulose] results in increased expression of TIMM50 mRNA (PMID 36331819)
- [perfluorooctane sulfonic acid co-treated with Inulin] results in increased expression of TIMM50 mRNA (PMID 36331819)
- [perfluorooctane sulfonic acid co-treated with Cellulose] results in increased expression of TIMM8A1 mRNA (PMID 36331819)
- [perfluorooctane sulfonic acid co-treated with Inulin] results in increased expression of TIMM8A1 mRNA (PMID 36331819)
- [perfluorooctane sulfonic acid co-treated with Pectins] results in increased expression of TIMM8A1 mRNA (PMID 36331819)
- [perfluorooctane sulfonic acid co-treated with Inulin] results in increased expression of TIMM8B mRNA (PMID 36331819)
- [perfluorooctane sulfonic acid co-treated with Inulin] results in increased expression of TIMMDC1 mRNA (PMID 36331819)
- [perfluorooctane sulfonic acid co-treated with Cellulose] results in increased expression of TIMP1 mRNA (PMID 36331819)
- [perfluorooctane sulfonic acid co-treated with Pectins] results in increased expression of TIMP1 mRNA (PMID 36331819)
- [perfluorooctane sulfonic acid co-treated with Inulin] results in decreased expression of TIMP2 mRNA (PMID 36331819)
- [perfluorooctane sulfonic acid co-treated with Inulin] results in decreased expression of TIMP3 mRNA (PMID 36331819)
- [perfluorooctane sulfonic acid co-treated with Cellulose] results in increased expression of TINAG mRNA (PMID 36331819)
- [perfluorooctane sulfonic acid co-treated with Pectins] results in decreased expression of TINF2 mRNA (PMID 36331819)
- [perfluorooctane sulfonic acid co-treated with Inulin] results in decreased expression of TIPARP mRNA (PMID 36331819)
- SB 203580 inhibits the reaction [perfluorooctane sulfonic acid results in decreased expression of TJP1 protein] (PMID 23761298)
- [perfluorooctane sulfonic acid co-treated with Inulin] results in increased expression of TK2 mRNA (PMID 36331819)
- [perfluorooctane sulfonic acid co-treated with Cellulose] results in increased expression of TKT mRNA (PMID 36331819)
- [perfluorooctane sulfonic acid co-treated with Inulin] results in increased expression of TKT mRNA (PMID 36331819)
